Nfatc3: innate immunity interactions
Curated in InnateDB. Organism: Mus musculus.

Dyrk3 physically associates with Nfatc3 (physical association). anti bait coimmunoprecipitation, erythryocyte, bone marrow, PMID 18854306
Foxm1 physically associates with Nfatc3 (physical association). chromatin immunoprecipitation assay, heart, PMID 17366632
Nfatc3 physically associates with Cr2 promoter (physical association; Cr2 DNA). chromatin immunoprecipitation assay, b cell, spleen, PMID 17140663; chromatin immunoprecipitation assay, splenocyte, spleen, PMID 17513763
Nfatc3 physically associates with Dnajb6 (physical association). anti bait coimmunoprecipitation, skeletal muscle myoblast, myoblast cell line, PMID 16260608
Nfatc3 physically associates with Fcer2a promoter (physical association; Fcer2a DNA). chromatin immunoprecipitation assay, b cell, spleen, PMID 17140663; chromatin immunoprecipitation assay, splenocyte, spleen, PMID 17513763
Nfatc3 physically associates with Il2 promoter (physical association; Il2 DNA). chromatin immunoprecipitation assay, B cell, spleen, PMID 17513763
Nfatc3 physically associates with Spp1 promoter (physical association; Spp1 DNA). chromatin immunoprecipitation assay, vascular associated smooth muscle cell, aorta, PMID 19955386
Nfatc3 transcriptiaonlly up-regulates Foxa1 (transcriptional regulation). electrophoretic mobility supershift assay, epithelial cell of lung, lung, PMID 16998587
Nfatc3 transcriptionally up-regulates Abca3 (transcriptional regulation; Abca3 DNA). chromatin immunoprecipitation assay, epithelial cell of lung, lung, PMID 16998587
Nfatc3 transcriptionally up-regulates Igf1 (transcriptional regulation; Igf1 DNA). chromatin immunoprecipitation assay, skeletal muscle myoblast, myoblast cell line, PMID 17303652
Nfatc3 transcriptionally up-regulates Mapk14 (transcriptional regulation; Mapk14 DNA). chromatin immunoprecipitation assay, pulmonary artery, PMID 19592461
Nfatc3 transcriptionally up-regulates Sftpb (transcriptional regulation; Sftpb DNA). chromatin immunoprecipitation assay, epithelial cell of lung, lung, PMID 16998587
Nfatc3 transcriptionally up-regulates Tnfsf11 (transcriptional regulation; Tnfsf11 DNA). chromatin immunoprecipitation assay, osteoblast, osteoblast, PMID 21514407